# hutP to hutM operon

Organism: Bacillus subtilis 168
Source: SubtiWiki

Genes in order:
1. hutP (BSU_39340): transcriptional antiterminator
2. hutH (BSU_39350): histidase
3. hutU (BSU_39360): urocanase
4. hutI (BSU_39370): imidazolone-5-propionate hydrolase
5. hutG (BSU_39380): formiminoglutamate hydrolase
6. hutM (BSU_39390): histidine permease

Repressed by: ccpA, codY
Antitermination: hutP
Sigma factor: sigA
